A drug

## Properties
  Formula: C2327H3553N589O667S20
  Exact mass: 51060.6624
  Mol weight: 51092.99
  Type: Peptide
  Sequence: LNFRAPPVIP NVPFLWAWNA PSEFCLGKFD EPLDMSLFSF IGSPRINATG QGVTIFYVDR LGYYPYIDSI TGVTVNGGIP QKISLQDHLD KAKKDITFYM PVDNLGMAVI DWEEWRPTWA RNWKPKDVYK NRSIELVQQQ NVQLSLTEAT EKAKQEFEKA GKDFLVETIK LGKLLRPNHL WGYYLFPDCY NHHYKKPGYN GSCFNVEIKR NDDLSWLWNE STALYPSIYL NTQQSPVAAT LYVRNRVREA IRVSKIPDAK SPLPVFAYTR IVFTDQVLKF LSQDELVYTF GETVALGASG IVIWGTLSIM RSMKSCLLLD NYMETILNPY IINVTLAAKM CSQVLCQEQG VCIRKNWNSS DYLHLNPDNF AIQLEKGGKF TVRGKPTLED LEQFSEKFYC SCYSTLSCKE KADVKDTDAV DVCIADGVCI DAFLKPPMET EEPQIFY (Disulfide bridge: 25-316, 189-203, 341-352, 346-400, 402-408, 423-429; Glycosylation site: 47, 131, 200, 219, 333, 358, 440)

## Efficacy
  Adjuvant (spreading)

This drug is Hyaluronidase (human recombinant) (USAN).
KEGG drug D06604
Also called: Vorhyaluronidase alfa (genetical recombination) (JAN); Hylenex recombinant (TN)

## Classification
  Anatomical Therapeutic Chemical (ATC) classification > B BLOOD AND BLOOD FORMING ORGANS > B06 OTHER HEMATOLOGICAL AGENTS > B06A OTHER HEMATOLOGICAL AGENTS > B06AA Enzymes > B06AA03 Hyaluronidase
  New drug approvals in the USA [br08319.html] > New molecular entities and new therapeutic biological products
  New drug approvals in the USA, Europe and Japan [br08328.html] > Approval dates by FDA, EMA and PMDA

## Comment
  Hyaluronidase [EC:3.2.1.35]
  ATC code: B06AA03
  Chemical structure group: DG00190
  Product (DG00190): D04456<US> D06604<US>
  Product (mixture): D11393<US> D11560<US> D11934<JP/US> D11967<JP/US> D12684<JP/US> D13027<JP> D13229<JP/US>

## Cross-references
  CAS: 757971-58-7
  PubChem: 47208255
